CellML model, repository ModelEngineering/ExplorerSB: Ionic mechanism of electrical alternans

Publication: PMID 11788399

This model is known to run in OpenCell and COR to recreate the published results. The units have been checked and they are consistent.
ABSTRACT: Although alternans of action potential duration (APD) is a robust feature of the rapidly paced canine ventricle, currently available ionic models of cardiac myocytes do not recreate this phenomenon. To address this problem, we developed a new ionic model using formulations of currents based on previous models and recent experimental data. Compared with existing models, the inward rectifier K(+) current (I(K1)) was decreased at depolarized potentials, the maximum conductance and rectification of the rapid component of the delayed rectifier K(+) current (I(Kr)) were increased, and I(Kr) activation kinetics were slowed. The slow component of the delayed rectifier K(+) current (I(Ks)) was increased in magnitude and activation shifted to less positive voltages, and the L-type Ca(2+) current (I(Ca)) was modified to produce a smaller, more rapidly inactivating current. Finally, a simplified form of intracellular calcium dynamics was adopted. In this model, APD alternans occurred at cycle lengths = 150-210 ms, with a maximum alternans amplitude of 39 ms. APD alternans was suppressed by decreasing I(Ca) magnitude or calcium-induced inactivation and by increasing the magnitude of I(K1), I(Kr), or I(Ks). These results establish an ionic basis for APD alternans, which should facilitate the development of pharmacological approaches to eliminating alternans.
The original paper reference is cited below:
Ionic mechanism of electrical alternans, Jeffrey J. Fox, Jennifer L. McHarg, and Robert F. Gilmour Jr, 2002, American Journal of Physiology: Heart and Circulatory Physiology, 282, H516-H530. PubMed ID: 11788399

Component membrane
  values: V = -94.7 millivolt, R = 8.314 joule per mole kelvin, T = 310 kelvin, F = 96.5 coulomb per millimole, stim_start = 50 millisecond, stim_end = 9000 millisecond, stim_period = 1000 millisecond, stim_duration = 1 millisecond, stim_amplitude = -80 microA per microF
  i_Stim = {stim_amplitude if time >= stim_start and time <= stim_end and time - stim_start - floor((time - stim_start) / stim_period) * stim_period <= stim_duration; otherwise 0}
  d(V)/dtime = -(i_Na + i_Ca + i_CaK + i_Kr + i_Ks + i_to + i_K1 + i_Kp + i_NaCa + i_NaK + i_p_Ca + i_Na_b + i_Ca_b + i_Stim)
Component fast_sodium_current
  values: g_Na = 12.8 milliS per microF
  E_Na = R * T / F * ln(Na_o / Na_i)
  i_Na = g_Na * m^3 * h * j * (V - E_Na)
Component fast_sodium_current_m_gate
  values: m = 0.00024676
  E0_m = V + 47.13
  alpha_m = 0.32 * E0_m / (1 - exp((-0.1) * E0_m))
  beta_m = 0.08 * exp((-V) / 11)
  d(m)/dtime = alpha_m * (1 - m) - beta_m * m
Component fast_sodium_current_h_gate
  values: h = 0.99869, shift_h = 0 millivolt
  alpha_h = 0.135 * exp((V + 80 - shift_h) / (-6.8))
  beta_h = 7.5 / (1 + exp((-0.1) * (V + 11 - shift_h)))
  d(h)/dtime = alpha_h * (1 - h) - beta_h * h
Component fast_sodium_current_j_gate
  values: j = 0.99887, shift_j = 0 millivolt
  alpha_j = 0.175 * exp((V + 100 - shift_j) / (-23)) / (1 + exp(0.15 * (V + 79 - shift_j)))
  beta_j = 0.3 / (1 + exp((-0.1) * (V + 32 - shift_j)))
  d(j)/dtime = alpha_j * (1 - j) - beta_j * j
Component time_independent_potassium_current
  values: g_K1 = 2.8 milliS per microF, K_mK1 = 13 millimolar
  i_K1 = g_K1 * K1_infinity * K_o / (K_o + K_mK1) * (V - E_K)
Component time_independent_potassium_current_K1_gate
  K1_infinity = 1 / (2 + exp(1.62 * F / (R * T) * (V - E_K)))
Component rapid_activating_delayed_rectifiyer_K_current
  values: g_Kr = 0.0136 milliS per microF
  E_K = R * T / F * ln(K_o / K_i)
  R_V = 1 / (1 + 2.5 * exp(0.1 * (V + 28)))
  i_Kr = g_Kr * R_V * X_kr * sqrt(K_o / 4) * (V - E_K)
Component rapid_activating_delayed_rectifiyer_K_current_X_kr_gate
  values: X_kr = 0.229
  X_kr_inf = 1 / (1 + exp(-2.182 - 0.1819 * V))
  tau_X_kr = 43 + 1 / (exp(-5.495 + 0.1691 * V) + exp(-7.677 - 0.0128 * V))
  d(X_kr)/dtime = (X_kr_inf - X_kr) / tau_X_kr
Component slow_activating_delayed_rectifiyer_K_current
  values: g_Ks = 0.0245 milliS per microF
  E_Ks = R * T / F * ln((K_o + 0.01833 * Na_o) / (K_i + 0.01833 * Na_i))
  i_Ks = g_Ks * X_ks^2 * (V - E_Ks)
Component slow_activating_delayed_rectifiyer_K_current_X_ks_gate
  values: X_ks = 0.0001
  X_ks_infinity = 1 / (1 + exp((V - 16) / (-13.6)))
  tau_X_ks = 1 / (7.19e-05 * (V - 10) / (1 - exp((-0.148) * (V - 10))) + 0.000131 * (V - 10) / (exp(0.0687 * (V - 10)) - 1))
  d(X_ks)/dtime = (X_ks_infinity - X_ks) / tau_X_ks
Component transient_outward_potassium_current
  values: g_to = 0.23815 milliS per microF
  i_to = g_to * X_to * Y_to * (V - E_K)
Component transient_outward_potassium_current_X_to_gate
  values: X_to = 3.742e-05
  alpha_X_to = 0.04516 * exp(0.03577 * V)
  beta_X_to = 0.0989 * exp((-0.06237) * V)
  d(X_to)/dtime = alpha_X_to * (1 - X_to) - beta_X_to * X_to
Component transient_outward_potassium_current_Y_to_gate
  values: Y_to = 1
  alpha_Y_to = 0.005415 * exp((V + 33.5) / (-5)) / (1 + 0.051335 * exp((V + 33.5) / (-5)))
  beta_Y_to = 0.005415 * exp((V + 33.5) / 5) / (1 + 0.051335 * exp((V + 33.5) / 5))
  d(Y_to)/dtime = alpha_Y_to * (1 - Y_to) - beta_Y_to * Y_to
Component plateau_potassium_current
  values: g_Kp = 0.002216 milliS per microF
  i_Kp = g_Kp * Kp_V * (V - E_K)
Component plateau_potassium_current_Kp_gate
  Kp_V = 1 / (1 + exp((7.488 - V) / 5.98))
Component sodium_potassium_pump
  values: i_NaK_max = 0.693 microA per microF, K_mNai = 10 millimolar, K_mKo = 1.5 millimolar
  f_NaK = 1 / (1 + 0.1245 * exp((-0.1) * V * F / (R * T)) + 0.0365 * sigma * exp((-V) * F / (R * T)))
  sigma = 1 / 7 * (exp(Na_o / 67.3) - 1)
  i_NaK = i_NaK_max * f_NaK / (1 + (K_mNai / Na_i)^1.5) * K_o / (K_o + K_mKo)
Component Na_Ca_exchanger
  values: K_mCa = 1380 micromolar, K_mNa = 87.5 millimolar, K_NaCa = 1500 microA per microF, K_sat = 0.2, eta = 0.35
  i_NaCa = K_NaCa / ((K_mNa^3 + Na_o^3) * (K_mCa + Ca_o) * (1 + K_sat * exp((eta - 1) * V * F / (R * T)))) * (exp(eta * V * F / (R * T)) * Na_i^3 * Ca_o - exp((eta - 1) * V * F / (R * T)) * Na_o^3 * Ca_i)
Component sarcolemmal_calcium_pump
  values: K_mpCa = 0.05 micromolar, i_pCa_max = 0.05 microA per microF
  i_p_Ca = i_pCa_max * Ca_i / (K_mpCa + Ca_i)
Component calcium_background_current
  values: g_Cab = 0.0003842 milliS per microF
  E_Ca = R * T / (2 * F) * ln(Ca_o / Ca_i)
  i_Ca_b = g_Cab * (V - E_Ca)
Component sodium_background_current
  values: g_Nab = 0.0031 milliS per microF
  i_Na_b = g_Nab * (V - E_Na)
Component L_type_Ca_current
  values: P_Ca = 2.26e-05 cm per millisecond, P_CaK = 5.79e-07 cm per millisecond, i_Ca_half = -0.265 microA per microF, C_sc = 1 microF per cm2
  i_Ca = i_Ca_max * f * d * f_Ca
  i_Ca_max = P_Ca / C_sc * 4 * V * F^2 / (R * T) * (Ca_i * exp(2 * V * F / (R * T)) - 0.341 * Ca_o) / (exp(2 * V * F / (R * T)) - 1)
  i_CaK = P_CaK / C_sc * f * d * f_Ca / (1 + i_Ca_max / i_Ca_half) * 1000 * V * F^2 / (R * T) * (K_i * exp(V * F / (R * T)) - K_o) / (exp(V * F / (R * T)) - 1)
Component L_type_Ca_current_f_gate
  values: f = 0.983
  f_infinity = 1 / (1 + exp((V + 12.5) / 5))
  tau_f = 30 + 200 / (1 + exp((V + 20) / 9.5))
  d(f)/dtime = (f_infinity - f) / tau_f
Component L_type_Ca_current_d_gate
  values: d = 0.0001
  d_infinity = 1 / (1 + exp((V + 10) / (-6.24)))
  E0_m = V + 40
  tau_d = 1 / (0.25 * exp((-0.01) * V) / (1 + exp((-0.07) * V)) + 0.07 * exp((-0.05) * E0_m) / (1 + exp(0.05 * E0_m)))
  d(d)/dtime = (d_infinity - d) / tau_d
Component L_type_Ca_current_f_Ca_gate
  values: f_Ca = 0.942, K_mfCa = 0.18 micromolar
  f_Ca_infinity = 1 / (1 + (Ca_i / K_mfCa)^3)
  tau_f_Ca = 30
  d(f_Ca)/dtime = (f_Ca_infinity - f_Ca) / tau_f_Ca
Component calcium_dynamics
  values: Ca_i = 0.0472 micromolar, K_mCMDN = 2 micromolar, CMDN_tot = 10 micromolar, V_myo = 2.584e-05 microlitre, A_Cap = 0.0001534 cm2, Ca_SR = 320 micromolar, P_rel = 6 per millisecond, P_leak = 1e-06 per millisecond, K_mCSQN = 600 micromolar, CSQN_tot = 10000 micromolar, V_SR = 2e-06 microlitre, V_up = 0.1 micromolar per millisecond, K_mup = 0.32 micromolar
  J_up = V_up / (1 + (K_mup / Ca_i)^2)
  gamma = 1 / (1 + (2000 / Ca_SR)^3)
  J_rel = P_rel * f * d * f_Ca * (gamma * Ca_SR - Ca_i) / (1 + 1.65 * exp(V / 20))
  J_leak = P_leak * (Ca_SR - Ca_i)
  beta_SR = 1 / (1 + CSQN_tot * K_mCSQN / (K_mCSQN + Ca_SR)^2)
  d(Ca_SR)/dtime = beta_SR * (J_up - J_leak - J_rel) * V_myo / V_SR
  beta_i = 1 / (1 + CMDN_tot * K_mCMDN / (K_mCMDN + Ca_i)^2)
  d(Ca_i)/dtime = beta_i * (J_rel + J_leak - J_up - A_Cap * C_sc / (2 * F * V_myo) * (i_Ca + i_Ca_b + i_p_Ca - 2 * i_NaCa))
Component standard_ionic_concentrations
  values: Na_i = 10 millimolar, Na_o = 138 millimolar, Ca_o = 2000 micromolar, K_i = 149.4 millimolar, K_o = 4 millimolar